Pathway figure: Tight junction pathway overrepresented among Qki5 HITS-CLIP target genes based on DAVID-KEGG pathway analysis
Paper: An RNA-binding protein, Qki5, regulates embryonic neural stem cells through pre-mRNA processing in cell adhesion signaling. Yoshika Hayakawa-Yano, et al. Genes Dev. 2017 Sep 15;31(18):1910-1925. PMC5693031, Figure 7
Automatic matches of the figure's words to Homo sapiens gene names (unchecked): PALS1, CDC42, PATJ, ERBB2, CTNNB1, CDK4, RHO, RAB3B, RAB13, CASK, MAGI2, PTEN

Caption: Tight junction pathway overrepresented among Qki5 HITS-CLIP target genes based on DAVID-KEGG pathway analysis. An example of a KEGG pathway that was overrepresented among the Qki5 targets. The red stars denote direct target genes identified by Qki5 HITS-CLIP (cut-off: CLIP cluster with more than five tags). The figures were obtained from GO analysis using DAVID Bioinformatics Resources (http://david.niaid.nih.gov).
